Type: protein
Organism: Homo sapiens

Targets:
1. [this protein] down-regulates Centrosome_separation (phenotype) (indirect). PMID 12361598
2. [this protein] up-regulates the activity of CALM1 by binding. PMID 16760425
3. [this protein] up-regulates the activity of CALM2 by binding. PMID 16760425
4. [this protein] up-regulates the activity of CALM3 by binding. PMID 16760425
5. [this protein] up-regulates the activity of CETN1 by binding. PMID 16760425
6. [this protein] up-regulates the activity of CETN2 by binding. PMID 16760425
7. [this protein] up-regulates the activity of CETN3 by binding. PMID 16760425

Regulator: CCP110
Identifier: O43303
Protein name: Centriolar coiled-coil protein of 110 kDa